MNXR192792: glyine--[glycyl-carrier protein] ligase

Reaction: Glycyl-[peptidyl-carrier protein] + AMP = Peptidyl-carrier protein + glycyl-5'-AMP
Not balanced or not checked.
Compounds:
- Glycyl-[peptidyl-carrier protein] (MNXM1133749; keggC:C22362), C2H4NOS*, charge 0, SMILES [*]SC(=O)CN
- AMP (MNXM728294; chebi:456215), C10H12N5O7P, charge -2, SMILES NC1=NC=NC2=C1N=CN2[C@@H]1O[C@H](COP(=O)([O-])[O-])[C@@H](O)[C@H]1O
- Peptidyl-carrier protein (MNXM162583; keggC:C21097), H4S*, charge 0, SMILES [H]S[*]([H])([H])[H]
- glycyl-5'-AMP (MNXM18249; chebi:42626), C12H17N6O8P, charge 0, SMILES NC1=NC=NC2=C1N=CN2[C@@H]1O[C@H](COP(=O)([O-])OC(=O)C[NH3+])[C@@H](O)[C@H]1O
EC numbers: 6.2.1.66 (glyine--[glycyl-carrier protein] ligase)

The same reaction in each source database:
- KEGG R12722: Glycyl-AMP + Peptidyl-carrier protein <=> AMP + Glycyl-[peptidyl-carrier protein]
